MNXR132135: reaction in the MetaNetX namespace

Reaction: D-leucine [side 1] = D-leucine [side 2]
Mass and charge balanced. Transport between compartments.
Compounds:
- D-leucine (MNXM8497; chebi:143079), C6H13NO2, charge 0, SMILES CC(C)C[C@@H]([NH3+])C(=O)[O-]

The same reaction in each source database:
- Rhea 73015: D-leucine(in) = D-leucine(out)
- SABIO-RK 13559: D-Leucine [inside] <=> D-Leucine [outside]
